One subsystem of iEcDH1_1363, a genome-scale metabolic model of Escherichia coli DH1: 4 reactions and 4 genes.
The model file names no subsystems; reactions are grouped by the subsystem or pathway that their identifiers have in BiGG, VMH, KEGG or MetaCyc, so a group may be only a fragment of its pathway.

- 2 Glyoxylate + H+ -> 2-Hydroxy-3-oxopropanoate + CO2 in the cytosol. Glyoxalate carboligase (EC 4.1.1.47), encoded by EcDH1_3105.
- ATP + (R)-Glycerate -> 3-Phospho-D-glycerate + ADP + H+ in the cytosol. Glycerate kinase (EC 2.7.1.31), encoded by EcDH1_3099.
- Glyoxylate + H+ + NADH -> Glycolate + NAD+ in the cytosol. Glycolate dehydrogenase (NAD) (EC 1.1.1.79, 1.1.1.26, 1.1.1.29), encoded by EcDH1_0159 or EcDH1_2612.
- Glyoxylate + H+ + NADPH -> Glycolate + NADP+ in the cytosol. Glycolate dehydrogenase (NADP) (EC 1.1.1.79), encoded by EcDH1_2612 or EcDH1_0159.

Subsystem: Glyoxylate Metabolism